MNXR102774: PI4P5K 18 0 18 0

Reaction: Pail345p hs 18 0 18 0 (MNXM147549) + ADP (MNXM40333) = Pail45p hs 18 0 18 0 (MNXM147561) + ATP (MNXM3)
Not balanced or not checked.

The same reaction in each source database:
- BiGG PI4P5K_18_0_18_0 (PI4P5K 18 0 18 0): ADP C10H12N5O10P2 + H+ + Pail345p hs 18 0 18 0[c] = ATP C10H12N5O13P3 + Pail45p hs 18 0 18 0[c]
